Curated chemical-gene interactions, Comparative Toxicogenomics Database (part 4 of 20)
Organism: Homo sapiens

- the compound promotes the reaction [RORA protein binds to CHMP4C gene] (PMID 28238834)
- the compound promotes the reaction [RORA protein binds to CHN1 gene] (PMID 28238834)
- the compound promotes the reaction [RORA protein binds to CHN2 gene] (PMID 28238834)
- the compound promotes the reaction [RORA protein binds to CHODL gene] (PMID 28238834)
- the compound promotes the reaction [RORA protein binds to CHPT1 gene] (PMID 28238834)
- the compound promotes the reaction [RORA protein binds to CHRDL1 gene] (PMID 28238834)
- the compound promotes the reaction [RORA protein binds to CHRDL2 gene] (PMID 28238834)
- the compound promotes the reaction [RORA protein binds to CHRM2 gene] (PMID 28238834)
- the compound promotes the reaction [RORA protein binds to CHRM4 gene] (PMID 28238834)
- the compound promotes the reaction [RORA protein binds to CHRM5 gene] (PMID 28238834)
- the compound promotes the reaction [RORA protein binds to CHRNA1 gene] (PMID 28238834)
- the compound promotes the reaction [RORA protein binds to CHRNA10 gene] (PMID 28238834)
- the compound promotes the reaction [RORA protein binds to CHRNB4 gene] (PMID 28238834)
- the compound promotes the reaction [RORA protein binds to CHRNG gene] (PMID 28238834)
- the compound promotes the reaction [RORA protein binds to CHST11 gene] (PMID 28238834)
- the compound promotes the reaction [RORA protein binds to CHST14 gene] (PMID 28238834)
- the compound promotes the reaction [RORA protein binds to CHST15 gene] (PMID 28238834)
- the compound promotes the reaction [RORA protein binds to CHST4 gene] (PMID 28238834)
- the compound promotes the reaction [RORA protein binds to CHST5 gene] (PMID 28238834)
- the compound promotes the reaction [RORA protein binds to CHST7 gene] (PMID 28238834)
- the compound promotes the reaction [RORA protein binds to CHUK gene] (PMID 28238834)
- the compound promotes the reaction [RORA protein binds to CHUK promoter] (PMID 28238834)
- the compound promotes the reaction [RORA protein binds to CHURC1 gene] (PMID 28238834)
- the compound promotes the reaction [RORA protein binds to CIB2 gene] (PMID 28238834)
- the compound promotes the reaction [RORA protein binds to CIC gene] (PMID 28238834)
- the compound promotes the reaction [RORA protein binds to CIDEA gene] (PMID 28238834)
- the compound promotes the reaction [RORA protein binds to CIDEB gene] (PMID 28238834)
- the compound promotes the reaction [RORA protein binds to CIMAP1C gene] (PMID 28238834)
- the compound promotes the reaction [RORA protein binds to CITED2 gene] (PMID 28238834)
- the compound promotes the reaction [RORA protein binds to CKAP2L gene] (PMID 28238834)
- the compound promotes the reaction [RORA protein binds to CKAP4 gene] (PMID 28238834)
- the compound promotes the reaction [RORA protein binds to CKAP5 gene] (PMID 28238834)
- the compound promotes the reaction [RORA protein binds to CKMT1A gene] (PMID 28238834)
- the compound promotes the reaction [RORA protein binds to CKMT1B gene] (PMID 28238834)
- the compound promotes the reaction [RORA protein binds to CKMT2 gene] (PMID 28238834)
- the compound promotes the reaction [RORA protein binds to CLASP1 gene] (PMID 28238834)
- the compound promotes the reaction [RORA protein binds to CLASRP gene] (PMID 28238834)
- the compound promotes the reaction [RORA protein binds to CLCC1 gene] (PMID 28238834)
- the compound promotes the reaction [RORA protein binds to CLCN1 gene] (PMID 28238834)
- the compound promotes the reaction [RORA protein binds to CLCN4 gene] (PMID 28238834)
- the compound promotes the reaction [RORA protein binds to CLDN1 gene] (PMID 28238834)
- the compound promotes the reaction [RORA protein binds to CLDN11 gene] (PMID 28238834)
- the compound promotes the reaction [RORA protein binds to CLDN12 gene] (PMID 28238834)
- the compound promotes the reaction [RORA protein binds to CLDN14 gene] (PMID 28238834)
- the compound promotes the reaction [RORA protein binds to CLDN17 gene] (PMID 28238834)
- the compound promotes the reaction [RORA protein binds to CLDN2 gene] (PMID 28238834)
- the compound promotes the reaction [RORA protein binds to CLDN20 gene] (PMID 28238834)
- the compound promotes the reaction [RORA protein binds to CLDN22 gene] (PMID 28238834)
- the compound promotes the reaction [RORA protein binds to CLDN23 gene] (PMID 28238834)
- the compound promotes the reaction [RORA protein binds to CLDN5 gene] (PMID 28238834)
- the compound promotes the reaction [RORA protein binds to CLDND1 gene] (PMID 28238834)
- the compound promotes the reaction [RORA protein binds to CLDND2 gene] (PMID 28238834)
- the compound promotes the reaction [RORA protein binds to CLEC12B gene] (PMID 28238834)
- the compound promotes the reaction [RORA protein binds to CLEC1B gene] (PMID 28238834)
- the compound promotes the reaction [RORA protein binds to CLEC4D gene] (PMID 28238834)
- the compound promotes the reaction [RORA protein binds to CLEC4E gene] (PMID 28238834)
- the compound promotes the reaction [RORA protein binds to CLEC4M gene] (PMID 28238834)
- the compound promotes the reaction [RORA protein binds to CLEC5A gene] (PMID 28238834)
- the compound promotes the reaction [RORA protein binds to CLECL1 gene] (PMID 28238834)
- the compound promotes the reaction [RORA protein binds to CLIC1 gene] (PMID 28238834)
- the compound promotes the reaction [RORA protein binds to CLIC2 gene] (PMID 28238834)
- the compound promotes the reaction [RORA protein binds to CLIC5 gene] (PMID 28238834)
- the compound promotes the reaction [RORA protein binds to CLIC6 gene] (PMID 28238834)
- the compound promotes the reaction [RORA protein binds to CLIP2 gene] (PMID 28238834)
- the compound promotes the reaction [RORA protein binds to CLIP4 gene] (PMID 28238834)
- the compound promotes the reaction [RORA protein binds to CLK2 gene] (PMID 28238834)
- the compound promotes the reaction [RORA protein binds to CLK4 gene] (PMID 28238834)
- the compound promotes the reaction [RORA protein binds to CLMP gene] (PMID 28238834)
- the compound promotes the reaction [RORA protein binds to CLN3 gene] (PMID 28238834)
- the compound promotes the reaction [RORA protein binds to CLN5 gene] (PMID 28238834)
- the compound promotes the reaction [RORA protein binds to CLPP gene] (PMID 28238834)
- the compound promotes the reaction [RORA protein binds to CLPTM1L gene] (PMID 28238834)
- the compound promotes the reaction [RORA protein binds to CLRN1 gene] (PMID 28238834)
- the compound promotes the reaction [RORA protein binds to CLSTN1 gene] (PMID 28238834)
- the compound promotes the reaction [RORA protein binds to CLSTN2 gene] (PMID 28238834)
- the compound promotes the reaction [RORA protein binds to CLSTN3 gene] (PMID 28238834)
- the compound promotes the reaction [RORA protein binds to CLTA gene] (PMID 28238834)
- the compound promotes the reaction [RORA protein binds to CLU gene] (PMID 28238834)
- the compound promotes the reaction [RORA protein binds to CLUAP1 gene] (PMID 28238834)
- the compound promotes the reaction [RORA protein binds to CLUL1 gene] (PMID 28238834)
- the compound promotes the reaction [RORA protein binds to CLXN gene] (PMID 28238834)
- the compound promotes the reaction [RORA protein binds to CMA1 gene] (PMID 28238834)
- the compound promotes the reaction [RORA protein binds to CMKLR2 gene] (PMID 28238834)
- the compound promotes the reaction [RORA protein binds to CMPK gene] (PMID 28238834)
- the compound promotes the reaction [RORA protein binds to CMTM1 gene] (PMID 28238834)
- the compound promotes the reaction [RORA protein binds to CMTM2 gene] (PMID 28238834)
- the compound promotes the reaction [RORA protein binds to CMTM8 gene] (PMID 28238834)
- the compound promotes the reaction [RORA protein binds to CNBD1 gene] (PMID 28238834)
- the compound promotes the reaction [RORA protein binds to CNDP1 gene] (PMID 28238834)
- the compound promotes the reaction [RORA protein binds to CNDP2 gene] (PMID 28238834)
- the compound promotes the reaction [RORA protein binds to CNFN gene] (PMID 28238834)
- the compound promotes the reaction [RORA protein binds to CNGA1 gene] (PMID 28238834)
- the compound promotes the reaction [RORA protein binds to CNGA2 gene] (PMID 28238834)
- the compound promotes the reaction [RORA protein binds to CNGA4 gene] (PMID 28238834)
- the compound promotes the reaction [RORA protein binds to CNGB1 gene] (PMID 28238834)
- the compound promotes the reaction [RORA protein binds to CNIH3 gene] (PMID 28238834)
- the compound promotes the reaction [RORA protein binds to CNIH4 gene] (PMID 28238834)
- the compound promotes the reaction [RORA protein binds to CNKSR3 gene] (PMID 28238834)
- the compound promotes the reaction [RORA protein binds to CNN1 gene] (PMID 28238834)
- the compound promotes the reaction [RORA protein binds to CNNM1 gene] (PMID 28238834)
- the compound promotes the reaction [RORA protein binds to CNNM2 gene] (PMID 28238834)
- the compound promotes the reaction [RORA protein binds to CNOT2 gene] (PMID 28238834)
- the compound promotes the reaction [RORA protein binds to CNOT3 gene] (PMID 28238834)
- the compound promotes the reaction [RORA protein binds to CNOT4 gene] (PMID 28238834)
- the compound promotes the reaction [RORA protein binds to CNOT7 gene] (PMID 28238834)
- the compound promotes the reaction [RORA protein binds to CNOT9 gene] (PMID 28238834)
- the compound promotes the reaction [RORA protein binds to CNP gene] (PMID 28238834)
- the compound promotes the reaction [RORA protein binds to CNR1 gene] (PMID 28238834)
- the compound promotes the reaction [RORA protein binds to CNTD1 gene] (PMID 28238834)
- the compound promotes the reaction [RORA protein binds to CNTF gene] (PMID 28238834)
- the compound promotes the reaction [RORA protein binds to CNTFR gene] (PMID 28238834)
- the compound promotes the reaction [RORA protein binds to CNTN1 gene] (PMID 28238834)
- the compound promotes the reaction [RORA protein binds to CNTN4 gene] (PMID 28238834)
- the compound promotes the reaction [RORA protein binds to CNTN6 gene] (PMID 28238834)
- the compound promotes the reaction [RORA protein binds to CNTNAP2 gene] (PMID 28238834)
- the compound promotes the reaction [RORA protein binds to CNTNAP5 gene] (PMID 28238834)
- the compound promotes the reaction [RORA protein binds to CNTRL gene] (PMID 28238834)
- the compound promotes the reaction [RORA protein binds to COBL gene] (PMID 28238834)
- the compound promotes the reaction [RORA protein binds to COCH gene] (PMID 28238834)
- the compound promotes the reaction [RORA protein binds to COG2 gene] (PMID 28238834)
- the compound promotes the reaction [RORA protein binds to COG3 gene] (PMID 28238834)
- the compound promotes the reaction [RORA protein binds to COL11A1 gene] (PMID 28238834)
- the compound promotes the reaction [RORA protein binds to COL11A2 gene] (PMID 28238834)
- the compound promotes the reaction [RORA protein binds to COL12A1 gene] (PMID 28238834)
- the compound promotes the reaction [RORA protein binds to COL14A1 gene] (PMID 28238834)
- the compound promotes the reaction [RORA protein binds to COL15A1 gene] (PMID 28238834)
- the compound promotes the reaction [RORA protein binds to COL16A1 gene] (PMID 28238834)
- the compound promotes the reaction [RORA protein binds to COL1A2 gene] (PMID 28238834)
- the compound promotes the reaction [RORA protein binds to COL21A1 gene] (PMID 28238834)
- the compound promotes the reaction [RORA protein binds to COL22A1 gene] (PMID 28238834)
- the compound promotes the reaction [RORA protein binds to COL23A1 gene] (PMID 28238834)
- the compound promotes the reaction [RORA protein binds to COL24A1 gene] (PMID 28238834)
- the compound promotes the reaction [RORA protein binds to COL25A1 gene] (PMID 28238834)
- the compound promotes the reaction [RORA protein binds to COL27A1 gene] (PMID 28238834)
- the compound promotes the reaction [RORA protein binds to COL28A1 gene] (PMID 28238834)
- the compound promotes the reaction [RORA protein binds to COL3A1 gene] (PMID 28238834)
- the compound promotes the reaction [RORA protein binds to COL4A3 gene] (PMID 28238834)
- the compound promotes the reaction [RORA protein binds to COL4A4 gene] (PMID 28238834)
- the compound promotes the reaction [RORA protein binds to COL5A1 gene] (PMID 28238834)
- the compound promotes the reaction [RORA protein binds to COL6A2 gene] (PMID 28238834)
- the compound promotes the reaction [RORA protein binds to COL6A3 gene] (PMID 28238834)
- the compound promotes the reaction [RORA protein binds to COL8A1 gene] (PMID 28238834)
- the compound promotes the reaction [RORA protein binds to COL9A1 gene] (PMID 28238834)
- the compound promotes the reaction [RORA protein binds to COLEC10 gene] (PMID 28238834)
- the compound promotes the reaction [RORA protein binds to COLGALT1 gene] (PMID 28238834)
- the compound promotes the reaction [RORA protein binds to COLGALT2 gene] (PMID 28238834)
- the compound promotes the reaction [RORA protein binds to COMMD7 gene] (PMID 28238834)
- the compound promotes the reaction [RORA protein binds to COMMD8 gene] (PMID 28238834)
- the compound promotes the reaction [RORA protein binds to COMMD9 gene] (PMID 28238834)
- the compound promotes the reaction [RORA protein binds to COP1 gene] (PMID 28238834)
- the compound promotes the reaction [RORA protein binds to COPG2 gene] (PMID 28238834)
- the compound promotes the reaction [RORA protein binds to COPS7A gene] (PMID 28238834)
- the compound promotes the reaction [RORA protein binds to COPS7B gene] (PMID 28238834)
- the compound promotes the reaction [RORA protein binds to COPS8 gene] (PMID 28238834)
- the compound promotes the reaction [RORA protein binds to COQ10A gene] (PMID 28238834)
- the compound promotes the reaction [RORA protein binds to COQ10B gene] (PMID 28238834)
- the compound promotes the reaction [RORA protein binds to CORIN gene] (PMID 28238834)
- the compound promotes the reaction [RORA protein binds to CORO1C gene] (PMID 28238834)
- the compound promotes the reaction [RORA protein binds to CORO2B gene] (PMID 28238834)
- the compound promotes the reaction [RORA protein binds to CORO7 gene] (PMID 28238834)
- the compound promotes the reaction [RORA protein binds to CORT gene] (PMID 28238834)
- the compound promotes the reaction [RORA protein binds to COX6A2 gene] (PMID 28238834)
- the compound promotes the reaction [RORA protein binds to COX6B1 gene] (PMID 28238834)
- the compound promotes the reaction [RORA protein binds to COX6C gene] (PMID 28238834)
- the compound promotes the reaction [RORA protein binds to COX7B2 gene] (PMID 28238834)
- the compound promotes the reaction [RORA protein binds to COX7C gene] (PMID 28238834)
- the compound promotes the reaction [RORA protein binds to COX8C gene] (PMID 28238834)
- the compound promotes the reaction [RORA protein binds to COXFA4 gene] (PMID 28238834)
- the compound promotes the reaction [RORA protein binds to CPA3 gene] (PMID 28238834)
- the compound promotes the reaction [RORA protein binds to CPA4 gene] (PMID 28238834)
- the compound promotes the reaction [RORA protein binds to CPAP gene] (PMID 28238834)
- the compound promotes the reaction [RORA protein binds to CPD gene] (PMID 28238834)
- the compound promotes the reaction [RORA protein binds to CPEB1 gene] (PMID 28238834)
- the compound promotes the reaction [RORA protein binds to CPEB4 gene] (PMID 28238834)
- the compound promotes the reaction [RORA protein binds to CPLX2 gene] (PMID 28238834)
- the compound promotes the reaction [RORA protein binds to CPLX4 gene] (PMID 28238834)
- the compound promotes the reaction [RORA protein binds to CPN2 gene] (PMID 28238834)
- the compound promotes the reaction [RORA protein binds to CPNE1 gene] (PMID 28238834)
- the compound promotes the reaction [RORA protein binds to CPNE4 gene] (PMID 28238834)
- the compound promotes the reaction [RORA protein binds to CPNE5 gene] (PMID 28238834)
- the compound promotes the reaction [RORA protein binds to CPNE6 gene] (PMID 28238834)
- the compound promotes the reaction [RORA protein binds to CPNE9 gene] (PMID 28238834)
- the compound promotes the reaction [RORA protein binds to CPO gene] (PMID 28238834)
- the compound promotes the reaction [RORA protein binds to CPOX gene] (PMID 28238834)
- the compound promotes the reaction [RORA protein binds to CPS1 gene] (PMID 28238834)
- the compound promotes the reaction [RORA protein binds to CPS1-IT1 gene] (PMID 28238834)
- the compound promotes the reaction [RORA protein binds to CPT1A gene] (PMID 28238834)
- the compound promotes the reaction [RORA protein binds to CPT1C gene] (PMID 28238834)
- the compound promotes the reaction [RORA protein binds to CPT2 gene] (PMID 28238834)
- the compound promotes the reaction [RORA protein binds to CPXM2 gene] (PMID 28238834)
- the compound promotes the reaction [RORA protein binds to CR1 gene] (PMID 28238834)
- the compound promotes the reaction [RORA protein binds to CRABP1 gene] (PMID 28238834)
- the compound promotes the reaction [RORA protein binds to CRADD gene] (PMID 28238834)
- the compound promotes the reaction [RORA protein binds to CRAMP1 gene] (PMID 28238834)
- the compound promotes the reaction [RORA protein binds to CRB2 gene] (PMID 28238834)
- the compound promotes the reaction [RORA protein binds to CREB3 gene] (PMID 28238834)
- the compound promotes the reaction [RORA protein binds to CREB5 gene] (PMID 28238834)
- the compound promotes the reaction [RORA protein binds to CREG1 gene] (PMID 28238834)
- the compound promotes the reaction [RORA protein binds to CRELD2 gene] (PMID 28238834)
- the compound promotes the reaction [RORA protein binds to CREM gene] (PMID 28238834)
- the compound promotes the reaction [RORA protein binds to CRHBP gene] (PMID 28238834)
- the compound promotes the reaction [RORA protein binds to CRHR1 gene] (PMID 28238834)
- the compound promotes the reaction [RORA protein binds to CRHR2 gene] (PMID 28238834)
- the compound promotes the reaction [RORA protein binds to CRIPTO3 gene] (PMID 28238834)
- the compound promotes the reaction [RORA protein binds to CRISP1 gene] (PMID 28238834)
- the compound promotes the reaction [RORA protein binds to CRISP3 gene] (PMID 28238834)
- the compound promotes the reaction [RORA protein binds to CRISPLD1 gene] (PMID 28238834)
- the compound promotes the reaction [RORA protein binds to CRISPLD2 gene] (PMID 28238834)
- the compound promotes the reaction [RORA protein binds to CRK gene] (PMID 28238834)
- the compound promotes the reaction [RORA protein binds to CRLF1 gene] (PMID 28238834)
- the compound promotes the reaction [RORA protein binds to CRLS1 gene] (PMID 28238834)
- the compound promotes the reaction [RORA protein binds to CRMP1 gene] (PMID 28238834)
- the compound promotes the reaction [RORA protein binds to CRNKL1 gene] (PMID 28238834)
- the compound promotes the reaction [RORA protein binds to CRNN gene] (PMID 28238834)
- the compound promotes the reaction [RORA protein binds to CROT gene] (PMID 28238834)
- the compound promotes the reaction [RORA protein binds to CRTAC1 gene] (PMID 28238834)
- the compound promotes the reaction [RORA protein binds to CRTAM gene] (PMID 28238834)
- the compound promotes the reaction [RORA protein binds to CRTC1 gene] (PMID 28238834)
- the compound promotes the reaction [RORA protein binds to CRX gene] (PMID 28238834)
- the compound promotes the reaction [RORA protein binds to CRY2 gene] (PMID 28238834)
- the compound promotes the reaction [RORA protein binds to CRYBA1 gene] (PMID 28238834)
- the compound promotes the reaction [RORA protein binds to CRYBA2 gene] (PMID 28238834)
- the compound promotes the reaction [RORA protein binds to CRYBA4 gene] (PMID 28238834)
- the compound promotes the reaction [RORA protein binds to CRYBB2 gene] (PMID 28238834)
- the compound promotes the reaction [RORA protein binds to CRYGA gene] (PMID 28238834)
- the compound promotes the reaction [RORA protein binds to CRYGC gene] (PMID 28238834)
- the compound promotes the reaction [RORA protein binds to CRYGD gene] (PMID 28238834)
- the compound promotes the reaction [RORA protein binds to CRYZ gene] (PMID 28238834)
- the compound promotes the reaction [RORA protein binds to CRYZL1 gene] (PMID 28238834)
- the compound promotes the reaction [RORA protein binds to CSDE1 gene] (PMID 28238834)
- the compound promotes the reaction [RORA protein binds to CSF1 gene] (PMID 28238834)
- the compound promotes the reaction [RORA protein binds to CSF2RA gene] (PMID 28238834)
- the compound promotes the reaction [RORA protein binds to CSF2RB gene] (PMID 28238834)
- the compound promotes the reaction [RORA protein binds to CSGALNACT2 gene] (PMID 28238834)
- the compound promotes the reaction [RORA protein binds to CSH1 gene] (PMID 28238834)
- the compound promotes the reaction [RORA protein binds to CSH2 gene] (PMID 28238834)
- the compound promotes the reaction [RORA protein binds to CSMD1 gene] (PMID 28238834)
- the compound promotes the reaction [RORA protein binds to CSMD2 gene] (PMID 28238834)
- the compound promotes the reaction [RORA protein binds to CSN3 gene] (PMID 28238834)
- the compound promotes the reaction [RORA protein binds to CSNK1A1 gene] (PMID 28238834)
- the compound promotes the reaction [RORA protein binds to CSNK1A1L gene] (PMID 28238834)
- the compound promotes the reaction [RORA protein binds to CSNK1G3 gene] (PMID 28238834)
- the compound promotes the reaction [RORA protein binds to CSNK2A3 gene] (PMID 28238834)
- the compound promotes the reaction [RORA protein binds to CSPG5 gene] (PMID 28238834)
- the compound promotes the reaction [RORA protein binds to CSRP1 gene] (PMID 28238834)
- the compound promotes the reaction [RORA protein binds to CSRP2 gene] (PMID 28238834)
- the compound promotes the reaction [RORA protein binds to CSRP3 gene] (PMID 28238834)
- the compound promotes the reaction [RORA protein binds to CST11 gene] (PMID 28238834)
- the compound promotes the reaction [RORA protein binds to CST3 gene] (PMID 28238834)
- the compound promotes the reaction [RORA protein binds to CST5 gene] (PMID 28238834)
- the compound promotes the reaction [RORA protein binds to CST8 gene] (PMID 28238834)
- the compound promotes the reaction [RORA protein binds to CST9L gene] (PMID 28238834)
- the compound promotes the reaction [RORA protein binds to CSTA gene] (PMID 28238834)
- the compound promotes the reaction [RORA protein binds to CSTF1 gene] (PMID 28238834)
- the compound promotes the reaction [RORA protein binds to CSTL1 gene] (PMID 28238834)
- the compound promotes the reaction [RORA protein binds to CT45A1 gene] (PMID 28238834)
- the compound promotes the reaction [RORA protein binds to CT45A3 gene] (PMID 28238834)
- the compound promotes the reaction [RORA protein binds to CTAG1A gene] (PMID 28238834)
- the compound promotes the reaction [RORA protein binds to CTAG1B gene] (PMID 28238834)
- the compound promotes the reaction [RORA protein binds to CTAG2 gene] (PMID 28238834)
- the compound promotes the reaction [RORA protein binds to CTAGE1 gene] (PMID 28238834)
- the compound promotes the reaction [RORA protein binds to CTBP1 gene] (PMID 28238834)
- the compound promotes the reaction [RORA protein binds to CTBP2 gene] (PMID 28238834)
- the compound promotes the reaction [RORA protein binds to CTCFL gene] (PMID 28238834)
- the compound promotes the reaction [RORA protein binds to CTDNEP1 gene] (PMID 28238834)
- the compound promotes the reaction [RORA protein binds to CTDSP2 gene] (PMID 28238834)
- the compound promotes the reaction [RORA protein binds to CTDSPL gene] (PMID 28238834)
- the compound promotes the reaction [RORA protein binds to CTF1 gene] (PMID 28238834)
- the compound promotes the reaction [RORA protein binds to CTH gene] (PMID 28238834)
- the compound promotes the reaction [RORA protein binds to CTHRC1 gene] (PMID 28238834)
- the compound promotes the reaction [RORA protein binds to CTNNA2 gene] (PMID 28238834)
- the compound promotes the reaction [RORA protein binds to CTNNA3 gene] (PMID 28238834)
- the compound promotes the reaction [RORA protein binds to CTNNBIP1 gene] (PMID 28238834)
- the compound promotes the reaction [RORA protein binds to CTNND2 gene] (PMID 28238834)
- the compound promotes the reaction [RORA protein binds to CTPS1 gene] (PMID 28238834)
- the compound promotes the reaction [RORA protein binds to CTR9 gene] (PMID 28238834)
- the compound promotes the reaction [RORA protein binds to CTSF gene] (PMID 28238834)
- the compound promotes the reaction [RORA protein binds to CTSK gene] (PMID 28238834)
- the compound promotes the reaction [RORA protein binds to CTSL gene] (PMID 28238834)
- the compound promotes the reaction [RORA protein binds to CTSS gene] (PMID 28238834)
- the compound promotes the reaction [RORA protein binds to CTSV gene] (PMID 28238834)
- the compound promotes the reaction [RORA protein binds to CTTNBP2NL gene] (PMID 28238834)
- the compound promotes the reaction [RORA protein binds to CUL1 gene] (PMID 28238834)
- the compound promotes the reaction [RORA protein binds to CUL2 gene] (PMID 28238834)
- the compound promotes the reaction [RORA protein binds to CUL3 gene] (PMID 28238834)
- the compound promotes the reaction [RORA protein binds to CUL9 gene] (PMID 28238834)
- the compound promotes the reaction [RORA protein binds to CUTA gene] (PMID 28238834)
- the compound promotes the reaction [RORA protein binds to CUZD1 gene] (PMID 28238834)
- the compound promotes the reaction [RORA protein binds to CWC15 gene] (PMID 28238834)
- the compound promotes the reaction [RORA protein binds to CXCL10 gene] (PMID 28238834)
- the compound promotes the reaction [RORA protein binds to CXCL12 gene] (PMID 28238834)
- the compound promotes the reaction [RORA protein binds to CXCL13 gene] (PMID 28238834)
- the compound promotes the reaction [RORA protein binds to CXCL2 gene] (PMID 28238834)
- the compound promotes the reaction [RORA protein binds to CXCL3 gene] (PMID 28238834)
- the compound promotes the reaction [RORA protein binds to CXCR1 gene] (PMID 28238834)
- the compound promotes the reaction [RORA protein binds to CXCR2 gene] (PMID 28238834)
- the compound promotes the reaction [RORA protein binds to CXCR3 gene] (PMID 28238834)
- the compound promotes the reaction [RORA protein binds to CXCR5 gene] (PMID 28238834)
- the compound promotes the reaction [RORA protein binds to CXCR6 gene] (PMID 28238834)
- the compound promotes the reaction [RORA protein binds to CXXC1 gene] (PMID 28238834)
- the compound promotes the reaction [RORA protein binds to CXXC5 gene] (PMID 28238834)
- the compound promotes the reaction [RORA protein binds to CYB561 gene] (PMID 28238834)
- the compound promotes the reaction [RORA protein binds to CYB561D1 gene] (PMID 28238834)
- the compound promotes the reaction [RORA protein binds to CYB5R1 gene] (PMID 28238834)
- the compound promotes the reaction [RORA protein binds to CYB5R3 gene] (PMID 28238834)
- the compound promotes the reaction [RORA protein binds to CYB5R4 gene] (PMID 28238834)
- the compound promotes the reaction [RORA protein binds to CYBRD1 gene] (PMID 28238834)
- the compound promotes the reaction [RORA protein binds to CYFIP1 gene] (PMID 28238834)
- the compound promotes the reaction [RORA protein binds to CYFIP2 gene] (PMID 28238834)
- the compound promotes the reaction [RORA protein binds to CYLC1 gene] (PMID 28238834)
- the compound promotes the reaction [RORA protein binds to CYLD gene] (PMID 28238834)
- the compound promotes the reaction [RORA protein binds to CYP11A1 gene] (PMID 28238834)
- the compound promotes the reaction [RORA protein binds to CYP19A1 gene] (PMID 28238834)
- the compound promotes the reaction [RORA protein binds to CYP1A1 gene] (PMID 28238834)
- the compound promotes the reaction [RORA protein binds to CYP1A2 gene] (PMID 28238834)
- the compound promotes the reaction [RORA protein binds to CYP1B1 gene] (PMID 28238834)
- the compound promotes the reaction [RORA protein binds to CYP24A1 gene] (PMID 28238834)
- the compound promotes the reaction [RORA protein binds to CYP26B1 gene] (PMID 28238834)
- the compound promotes the reaction [RORA protein binds to CYP27B1 gene] (PMID 28238834)
- the compound promotes the reaction [RORA protein binds to CYP2B6 gene] (PMID 28238834)
- the compound promotes the reaction [RORA protein binds to CYP2C19 gene] (PMID 28238834)
- the compound promotes the reaction [RORA protein binds to CYP2C9 gene] (PMID 28238834)
- the compound promotes the reaction [RORA protein binds to CYP2E1 gene] (PMID 28238834)
- the compound promotes the reaction [RORA protein binds to CYP2R1 gene] (PMID 28238834)
- the compound promotes the reaction [RORA protein binds to CYP3A4 gene] (PMID 28238834)
- the compound promotes the reaction [RORA protein binds to CYP3A43 gene] (PMID 28238834)
- the compound promotes the reaction [RORA protein binds to CYP3A5 gene] (PMID 28238834)
- the compound promotes the reaction [RORA protein binds to CYP3A7 gene] (PMID 28238834)
- the compound promotes the reaction [RORA protein binds to CYP46A1 gene] (PMID 28238834)
- the compound promotes the reaction [RORA protein binds to CYP4X1 gene] (PMID 28238834)
- the compound promotes the reaction [RORA protein binds to CYP4Z1 gene] (PMID 28238834)
- the compound promotes the reaction [RORA protein binds to CYS1 gene] (PMID 28238834)
- the compound promotes the reaction [RORA protein binds to CYSLTR2 gene] (PMID 28238834)

Compound: CGP 52608 (MeSH C092451)
